EC 4.2.1.179: difructose-anhydride-I synthase (BRENDA)

Protein:
- Aspergillus fumigatus [Matsuyama 1989a, Matsuyama 1982a, Matsuyama 1989b, Matsuyama 1982b]

Natural substrates and products:
- bis-D-fructose 2',1:2,1'-dianhydride + H2O <=> inulobiose (i.e. difructose anhydride I); Aspergillus fumigatus [Matsuyama 1989b, Matsuyama 1982b]
- inulobiose <=> bis-D-fructose 2',1:2,1' dianhydride + H2O (might act as a regulator for a piecemeal use of inulin as a carbon source); Aspergillus fumigatus [Matsuyama 1989a]
- inulobiose <=> bis-D-fructose 2',1:2,1'-dianhydride + H2O; Aspergillus fumigatus [Matsuyama 1989b, Matsuyama 1982b]

Substrates and products:
- bis-D-fructose 2',1:2,1'-dianhydride + H2O <=> inulobiose (the equilibrium of the enzymic reaction is at about 85% in the cyclization and about 15% in the hydrolysis); Aspergillus fumigatus [Matsuyama 1989b]
- inulobiose -> bis-D-fructose 2',1:2,1' dianhydride + H2O; Aspergillus fumigatus [Matsuyama 1982a]
- inulobiose <=> bis-D-fructose 2',1:2,1' dianhydride + H2O; Aspergillus fumigatus [Matsuyama 1989a]
- inulobiose <=> bis-D-fructose 2',1:2,1'-dianhydride + H2O (the equilibrium of the enzymic reaction is at about 85% in the cyclization and about 15% in the hydrolysis); Aspergillus fumigatus [Matsuyama 1989b]

Metals and ions:
- Ca2+, Mg2+, and Mn2+ have no effect on the enzyme activity; Aspergillus fumigatus [Matsuyama 1989b]

Inhibitors (-):
- Co2+; Aspergillus fumigatus [Matsuyama 1989a]
- Co2+ (39% inhibition at 2.5 mM); Aspergillus fumigatus [Matsuyama 1989b]
- Cu2+; Aspergillus fumigatus [Matsuyama 1989a]
- Cu2+ (67% inhibition at 2.5 mM); Aspergillus fumigatus [Matsuyama 1989b]
- dithiothreitol (14% inhibition at 2.5 mM); Aspergillus fumigatus [Matsuyama 1989b]
- DTT (slight); Aspergillus fumigatus [Matsuyama 1989a]
- L-cysteine; Aspergillus fumigatus [Matsuyama 1989a]
- L-cysteine (23% inhibition at 2.5 mM); Aspergillus fumigatus [Matsuyama 1989b]
- Zn2+; Aspergillus fumigatus [Matsuyama 1989a]
- Zn2+ (36% inhibition at 2.5 mM); Aspergillus fumigatus [Matsuyama 1989b]

KM:
- 241 mM for bis-D-fructose 2',1:2,1' dianhydride (pH 6, 37°C); Aspergillus fumigatus [Matsuyama 1989a]
- 241 mM for bis-D-fructose 2',1:2,1'-dianhydride (at pH 6.0 and 37°C); Aspergillus fumigatus [Matsuyama 1989b]
- 377 mM for Inulobiose (at pH 6.0 and 37°C); Aspergillus fumigatus [Matsuyama 1989b]
- 377 mM for Inulobiose (pH 6, 37°C); Aspergillus fumigatus [Matsuyama 1989a]

Source tissue:
- mycelium; Aspergillus fumigatus [Matsuyama 1989a, Matsuyama 1982a]

pH optimum:
- 6; Aspergillus fumigatus [Matsuyama 1989a, Matsuyama 1989b]

Temperature optimum:
- 48 °C; Aspergillus fumigatus [Matsuyama 1989a, Matsuyama 1989b]

pI:
- 4.5 (isoelectric focusing); Aspergillus fumigatus [Matsuyama 1982b]
- 4.5 (pH gradient 3.5-10); Aspergillus fumigatus [Matsuyama 1982a]

pH stability:
- 6-8 (the enzyme is stable from pH 6.0 to 8.6 at 37°C); Aspergillus fumigatus [Matsuyama 1989b]
- 6-8.6 (stable at 37°C); Aspergillus fumigatus [Matsuyama 1989a]

Thermal stability:
- 50 °C (stable up to 50°C at pH 6); Aspergillus fumigatus [Matsuyama 1989a]
- 50 °C (the enzyme is stable up to 50°C at pH 6.0, with Tris-malate buffer); Aspergillus fumigatus [Matsuyama 1989b]

Storage:
- -24°C, lyophilized enzyme, several months, no loss of activity; Aspergillus fumigatus [Matsuyama 1982b]
- -24°C, stable for several months; Aspergillus fumigatus [Matsuyama 1982a]
- 4°C, at pH 6.0 under toluene, several months, no loss of activity; Aspergillus fumigatus [Matsuyama 1989b]
- under toluene in the refrigerator at pH 6.0, stable for several months; Aspergillus fumigatus [Matsuyama 1989a]

Purification:
- DEAE-cellulose column chromatography and Sephadex G-200 gel filtration; Aspergillus fumigatus [Matsuyama 1982b]

Names used:
- difructose anhydride I hydrolase; Aspergillus fumigatus [Matsuyama 1989b]

References:
[Matsuyama 1989a] Matsuyama, T.; Tanaka, K. On the enzyme of Aspergillus fumigatus producing difructose anhydride I from inulobiose (1989), Agric. Biol. Chem., 53, 831-832.
[Matsuyama 1982a] Matsuyama, T.; Tanaka, K.; Mashiko, M.; Kanamoto, M. Enzymic formation of di-D-fructose 1,2; 2,1 dianhydride from inulobiose by Aspergillus fumigatus (1982), J. Biochem., 92, 1325-1328.
[Matsuyama 1989b] Matsuyama, T.; Tanaka, K. On the enzyme of Aspergillus fumigatus producing difructose anhydride I from inulobiose (1989), Agric. Biol. Chem., 53, 831-832 .
[Matsuyama 1982b] Matsuyama, T.; Tanaka, K.; Mashiko, M.; Kanamoto, M. Enzymic formation of di-D-fructose 1,2 2,1 dianhydride from inulobiose by Aspergillus fumigatus (1982), J. Biochem., 92, 1325-1328 .